A KEGG ortholog group

Pathways
- Quorum sensing (map02024)

Functional classification
- KEGG Orthology (KO) > Brite Hierarchies > Protein families: signaling and cellular processes > Transporters
- Transporters > ABC transporters, prokaryotic type > Peptide and nickel transporters > Peptides/nickel transporter

Name of this ortholog: peptide/nickel transport system permease protein
KEGG ortholog K02034
Symbol: ABC.PE.P1

Genes in model organisms
- Escherichia coli K-12 MG1655: ddpC
- Bacillus subtilis subsp. subtilis 168: appC
- Synechocystis sp. PCC 6803: sll0833, slr0324

Cross-references
- COG: COG1173
- TC: 3.A.1.5
